Organism: Methanopyrus kandleri (strain AV19 / DSM 6324 / JCM 9639 / NBRC 100938)

Member: 7,8-didemethyl-8-hydroxy-5-deazariboflavin synthase, gene cofG (MK0898), UniProt Q8TWY3, EC 4.3.1.32
  5-amino-5-(4-hydroxybenzyl)-6-(D-ribitylimino)-5,6-dihydrouracil + S-adenosyl-L-methionine = 7,8-didemethyl-8-hydroxy-5-deazariboflavin + 5'-deoxyadenosine + L-methionine + NH4(+) + H(+) [RHEA:55204]
  Cofactors: [4Fe-4S] cluster
  Evidence for the pathway: by sequence model
Member: 5-amino-6-(D-ribitylamino)uracil--L-tyrosine 4-hydroxyphenyl transferase, gene cofH (MK0897), UniProt Q8TWY4, EC 2.5.1.147
  5-amino-6-(D-ribitylamino)uracil + L-tyrosine + S-adenosyl-L-methionine = 5-amino-5-(4-hydroxybenzyl)-6-(D-ribitylimino)-5,6-dihydrouracil + 2-iminoacetate + 5'-deoxyadenosine + L-methionine + H(+) [RHEA:55200]
  Cofactors: [4Fe-4S] cluster
  Function: Catalyzes the radical-mediated synthesis of 5-amino-5-(4-hydroxybenzyl)-6-(D-ribitylimino)-5,6-dihydrouracil from 5-amino-6-(D-ribitylamino)uracil and L-tyrosine.
  Evidence for the pathway: by sequence model

Pathway: coenzyme F0 biosynthesis (cofactor biosynthesis) in Methanopyrus kandleri (strain AV19 / DSM 6324 / JCM 9639 / NBRC 100938).
